Generalised overview of H2S production and degradation within mammalian tissues
H2S biosynthesis and catabolism: new insights from molecular studies. Peter Rose, et al. Cell Mol Life Sci. 2017;74(8):1391-1412. PMC5357297, F1

Generalised overview of H2S production and degradation within mammalian tissues. The dietary amino acids, methionine and cysteine, serve as the primary substrates for the trans-sulfuration pathway and in the production of H2S. The levels of H2S within cells and tissues will be governed by the rates of synthesis by the enzymes cystathionine β synthase (CBS, EC 4.2.1.22), cystathionine-γ-lyase (CSE, EC 4.4.1.1), 3-mercaptopyruvate sulfurtransferase (3-MST, EC 2.8.1.2), versus the rates of oxidation and detoxification by the enzymes ethylmalonic encephalopathy protein 1 (ETHE1, EC: 1.13.11.18) and sulfur:quinone oxidoreductase (SQR, EC 1.8.5.4). Alternatively, the levels of the substrate cysteine may be depleted via the catabolic actions of cysteine dioxygenase (CDO, EC: 1.13.11.20)
